Equilin
Xenopus laevis, Comparative Toxicogenomics Database, MeSH D004857

Interactions in context:
- Equilin inhibits the reaction [[6-fluorotestosterone co-treated with Norgestrel] binds to and results in increased activity of AR.L protein] (PMID 33049310)
- Equilin binds to and results in increased activity of ESR1.L protein (PMID 33049310)
- Equilin binds to and results in increased activity of ESR2.L protein (PMID 33049310)
